(Cho)4 (FucNAc4N)2 (GalNAc)4 (Glc)2 (Rib-ol)2 (*)1 (P)6 (PP-Und)1
KEGG glycan G13202

Properties:
  Composition: (Cho)4 (FucNAc4N)2 (GalNAc)4 (Glc)2 (Rib-ol)2 (*)1 (P)6 (PP-Und)1

Pathways:
  Teichoic acid biosynthesis (map00552)

References:
  Denapaite D et al. Biosynthesis of teichoic acids in Streptococcus pneumoniae and closely related species: lessons from genomes. Microb Drug Resist 18:344-58 (2012) PMID:22432701
  Seo HS et al. A new model of pneumococcal lipoteichoic acid structure resolves biochemical, biosynthetic, and serologic inconsistencies of the current model. J Bacteriol 190:2379-87 (2008) PMID:18245291
  Hess N et al. Lipoteichoic acid deficiency permits normal growth but impairs virulence of Streptococcus pneumoniae. Nat Commun 8:2093 (2017) PMID:29233962
